small nucleolar RNA SNORA1
KEGG ortholog K14918
Symbol: SNORA1, ACA1

## Functional classification
KEGG Orthology (KO) > Brite Hierarchies > Protein families: genetic information processing > Ribosome biogenesis
KEGG Orthology (KO) > Brite Hierarchies > RNA family > Non-coding RNAs
Ribosome biogenesis > Related small nucleolar RNAs > Box H/ACA snoRNAs > SnoRNAs act as guides for pseudouridynation
Non-coding RNAs > Small nucleolar RNA

## Genes in model organisms
Homo sapiens (human): SNORA1B, 124900310, 124900377, 124900525, SNORA1
Mus musculus (house mouse): Gm22620
Arabidopsis thaliana (thale cress): AT1G03743, AT5G44286
Rattus norvegicus (rat): Snora1b, 120099459

## References
Kiss AM et al. Human box H/ACA pseudouridylation guide RNA machinery. Mol Cell Biol 24:5797-807 (2004) doi:10.1128/MCB.24.13.5797-5807.2004
